Left side:
- 5,10-methylenetetrahydrosulfopterin: CHEBI:140606; formula C19H26N6O5, charge 0; SMILES Nc1nc2c(c(=O)[nH]1)N1CN(c3ccc(C[C@H](O)[C@H](O)[C@H](O)CO)cc3)CC1CN2
- glycine [glycine zwitterion]: CHEBI:57305; formula C2H5NO2, charge 0; SMILES [NH3+]CC(=O)[O-]
- H2O [water]: CHEBI:15377; formula H2O, charge 0; SMILES O
Right side:
- tetrahydrosulfopterin: CHEBI:140605; formula C18H26N6O5, charge 0; SMILES Nc1nc2c(c(=O)[nH]1)NC(CNc1ccc(C[C@H](O)[C@H](O)[C@H](O)CO)cc1)CN2
- L-serine [L-serine zwitterion]: CHEBI:33384; formula C3H7NO3, charge 0; SMILES [NH3+][C@@H](CO)C(=O)[O-]
Reaction SMILES (left to right): NC1=NC2=C(C(=O)N1)N1CN(C3=CC=C(C[C@H](O)[C@H](O)[C@H](O)CO)C=C3)CC1CN2.[NH3+]CC(=O)[O-].[H]O[H]>>NC1=NC2=C(NC(CNC3=CC=C(C[C@H](O)[C@H](O)[C@H](O)CO)C=C3)CN2)C(=O)N1.[NH3+][C@@H](CO)C(=O)[O-]
Status: approved, chemically balanced.

Enzymes curated in Swiss-Prot (1 proteins, 1 organisms):
- Saccharolobus solfataricus (strain ATCC 35092 / DSM 1617 / JCM 11322 / P2) (Sulfolobus solfataricus): glyA, Serine hydroxymethyltransferase (Q9UWT5)

Literature: PMID:9393711

These participants make up RHEA:56608: 5,10-methylenetetrahydrosulfopterin + glycine + H2O = tetrahydrosulfopterin + L-serine
